MNXR168123: acyl-CoA 5-desaturase

Reaction: AH2 + (11Z,14Z)-eicosadienoyl-CoA + O2 = (5Z,11Z,14Z)-eicosatrienoyl-CoA + A + 2 H2O
Not balanced or not checked.
EC numbers: 1.14.19.37 (acyl-CoA 5-desaturase)

The same reaction in each source database:
- Rhea 42160: (11Z,14Z)-eicosadienoyl-CoA + AH2 + O2 = (5Z,11Z,14Z)-eicosatrienoyl-CoA + A + 2 H2O
